Regulated entity: ZNRF3
Type: protein
Organism: Homo sapiens
Identifier: Q9ULT6
Protein name: E3 ubiquitin-protein ligase ZNRF3

Curated causal relations that act on it:
1. PTPRK (Receptor-type tyrosine-protein phosphatase kappa) up-regulates the activity of ZNRF3 by dephosphorylation.
  Evidence (PMID 31934854; Homo sapiens, NCI-H1703 cell): We show that PTPRK acts via the transmembrane E3 ubiquitin ligase ZNRF3, a negative regulator of Wnt signaling promoting Wnt receptor degradation, which is also expressed in the organizer.
2. Ub:E2 (complex: E2 conjugating enzyme, Ubiquitin) up-regulates the activity of ZNRF3 by ubiquitination.
  Evidence (PMID 34199813; Homo sapiens): The ubiquitination process is mediated sequentially by three classes of enzymes consisting of a Ub-activating enzyme E1, a Ub-conjugating enzyme E2, and a Ub ligase E3. Ub is first activated by E1 in an adenosine 5′-triphosphate (ATP)-dependent manner t
3. RSPO1 (R-spondin-1) down-regulates the quantity of ZNRF3 by relocalization.
  Evidence (PMID 22575959; Homo sapiens, HEK-293 cell): Mechanistically, R-spondin interacts with the extracellular domain of ZNRF3 and induces the association between ZNRF3 and LGR4, which results in membrane clearance of ZNRF3. These data suggest that R-spondin enhances Wnt signalling by inhibiting ZNRF3.
4. RSPO1 (R-spondin-1) down-regulates ZNRF3 by relocalization.
  Evidence (PMID 23151663; Homo sapiens): This is counteracted by respondin 1, which induces znrf3 internalization